A compound

## Properties
- Formula: C17H17NO6
- Exact mass: 331.1056
- Mol weight: 331.32

## Classification
- Phytochemical compounds > Alkaloids > Alkaloids derived from tryptophan and anthranilic acid > Quinoline alkaloids

The compound described above: Maculosine
KEGG compound C10718

## Cross-references
- PubChem: 12901
- ChEBI: 6632
- KNApSAcK: C00002185
- J-GLOBAL: J2.775.306J
